Subunit: SMYD5
Organism: Homo sapiens

Complexes listed under this subunit:
SMYD5 x2, KMT5A x2 [PDB; PDB:2bqz]